Reaction: NAD+ + H2O + 5-(2'-Formylethyl)-4,6-dihydroxypicolinate <-> NADH + H+ + 5-(2'-Carboxyethyl)-4,6-dihydroxypicolinate (SABIO-RK)